Benzoate + Acetate + NADH + H+ <=> trans-Cinnamate + 2 H2O + NAD+
KEGG reaction R01426

[Equation]
Benzoate + Acetate + NADH + H+ <=> trans-Cinnamate + 2 H2O + NAD+

[Compounds]
* H2O (C00001, H2O)
* NAD+ (C00003, C21H28N7O14P2)
* NADH (C00004, C21H29N7O14P2)
* Acetate (C00033, C2H4O2)
* H+ (C00080, H)
* Benzoate (C00180, C7H6O2)
* trans-Cinnamate (C00423, C9H8O2)

[Substrate-product pairs]
* NAD+ / NADH (RC00001)
* Acetate / trans-Cinnamate (RC00493)
* Benzoate / trans-Cinnamate (RC00494)

[Pathways]
* Biosynthesis of various alkaloids (map00996)
* Metabolic pathways (map01100)
* Biosynthesis of secondary metabolites (map01110)

[Comment]
* beta-oxidation, three-step reaction (addition of water, oxidation, cleavage)
